Reaction: (R)-phenyllactyl-beta-D-glucose:tropine O-D-glucosyltransferase (littorine forming)
KEGG reaction R08432

[Equation]
Tropine + Phenyllactylglucose <=> Littorine + D-Glucose

[Compounds]
* D-Glucose (C00031, C6H12O6)
* Tropine (C00729, C8H15NO)
* Littorine (C10860, C17H23NO3)
* Phenyllactylglucose (C22430, C15H20O8)

[Substrate-product pairs]
* Tropine / Littorine (RC00055)

[Pathways]
* Tropane, piperidine and pyridine alkaloid biosynthesis (map00960)
* Metabolic pathways (map01100)
* Biosynthesis of secondary metabolites (map01110)

[Enzymes]
* littorine synthase (EC 2.4.1.400)
* (EC 2.3.1.-)

[Orthologs]
* littorine synthase (LS, K25583)

[Comment]
* littorine synthase
* serine carboxypeptidase-like acyltransferase
